2-Naphthaldehyde + NAD+ + H2O <=> 2-Naphthoic acid + NADH + H+
KEGG reaction R06928

## Equation
2-Naphthaldehyde + NAD+ + H2O <=> 2-Naphthoic acid + NADH + H+

## Compounds
H2O (C00001, H2O)
NAD+ (C00003, C21H28N7O14P2)
NADH (C00004, C21H29N7O14P2)
H+ (C00080, H)
2-Naphthaldehyde (C14099, C11H8O)
2-Naphthoic acid (C14101, C11H8O2)

## Substrate-product pairs
NAD+ / NADH (RC00001)
2-Naphthaldehyde / 2-Naphthoic acid (RC00075)

## Pathways
Naphthalene degradation (map00626)
Microbial metabolism in diverse environments (map01120)
Degradation of aromatic compounds (map01220)

## Enzymes
(EC 1.2.1.-)

## Comment
2-naphthaldehyde dehydrogenase
